Boomerang dysplasia
KEGG disease H02067
Category: Congenital malformation

Boomerang dysplasia (BD) is a perinatal lethal osteochondrodysplasia. Typical symptoms include micromelia with diminished ossification, and a characteristic bowed and boomerang like aspect of the long tubular bones. BD is caused by mutations in FLNB, the gene encoding the actin binding cytoskeletal protein, filamin B.

[Genes]
FLNB (filamin B)

[Pathways]
MAPK signaling pathway (hsa04010)
Focal adhesion (hsa04510)

[Classification]
Human diseases in ICD-11 classification > 20 Developmental anomalies > Multiple developmental anomalies or syndromes > LD24  Syndromes with skeletal anomalies as a major feature

[Cross-references]
ICD-11: LD24.E
MeSH: C536573
OMIM: 112310

[References]
Bicknell LS et al. Mutations in FLNB cause boomerang dysplasia. J Med Genet 42:e43 (2005) doi:10.1136/jmg.2004.029967
Wessels MW et al. Prenatal diagnosis of boomerang dysplasia. Am J Med Genet A 122A:148-54 (2003) doi:10.1002/ajmg.a.20239
